Glycerol degradation via glycerol kinase pathway in Citrifermentans bemidjiense (strain ATCC BAA-1014 / DSM 16622 / JCM 12645 / Bem) (Geobacter bemidjiensis)

Class: Polyol metabolism

Sub-pathway: sn-glycerol 3-phosphate from glycerol
Step 1 of 1: Glycerol kinase, gene glpK (Gbem_3376), UniProt B5EB79, EC 2.7.1.30
  glycerol + ATP = sn-glycerol 3-phosphate + ADP + H(+) [RHEA:21644]
  Regulation: Inhibited by fructose 1,6-bisphosphate (FBP).
  Evidence for the pathway: by sequence model
